MNXR171725: reaction in the MetaNetX namespace

Reaction: N(6)-methyl-L-lysyl-[protein] + formaldehyde + CO2 + succinate = N(6),N(6)-dimethyl-L-lysyl-[protein] + 2-oxoglutarate + O2
Not balanced or not checked.
Compounds:
- N(6)-methyl-L-lysyl-[protein] (MNXM1090611; rheaG:13053)
- formaldehyde (MNXM1364673; chebi:16842), CH2O, charge 0, SMILES [H]C([H])=O
- CO2 (MNXM13; chebi:16526), CO2, charge 0, SMILES O=C=O
- succinate (MNXM25; chebi:30031), C4H4O4, charge -2, SMILES O=C([O-])CCC(=O)[O-]
- N(6),N(6)-dimethyl-L-lysyl-[protein] (MNXM1090752; rheaG:13827)
- 2-oxoglutarate (MNXM1368744; chebi:16810), C5H4O5, charge -2, SMILES O=C([O-])CCC(=O)C(=O)[O-]
- O2 (MNXM735438; chebi:15379), O2, charge 0, SMILES O=O

The same reaction in each source database:
- Rhea 61948: N(6),N(6)-dimethyl-L-lysyl-[protein] + 2-oxoglutarate + O2 = N(6)-methyl-L-lysyl-[protein] + formaldehyde + succinate + CO2
